PITX2 (paired-like homeodomain 2)
Signalling relations curated in SPIKE. Organism: Homo sapiens.

- Interacts with: FOXC1 (Y2H) [PMID 17145710]; YBX1 (IP) [PMID 19174163]; GRB2 (Y2H) [PMID 18624398]